# cevimeline
Type: synthetic organic, approved drug

Targets:
M1 receptor [CHRM1] (agonist; pKi 5.3; human; PMID 9399977)
M2 receptor [CHRM2] (agonist; pKi 6.1; human; PMID 9399977)
M3 receptor [CHRM3] (agonist; pKi 5.6; human; PMID 9399977)
M4 receptor [CHRM4] (agonist; pKi 6.0; human; PMID 9399977)